Activation, JNK leads to Activator protein 1 activation
Key event relationship 2149, AOP-Wiki
Upstream event: Activation, JNK
Downstream event: Activator protein 1 activation

Part of:
- Toll-like receptor 4 activation and peroxisome proliferator-activated receptor gamma inactivation leading to pulmonary fibrosis (AOP 347)